Hierarchy: Reaction Class (part 2 of 6)
KEGG BRITE hierarchy br08204

[1. Oxidoreductase reactions]
    1.8.1.5
      RC00069
    1.8.1.6
      RC00011
    1.8.1.7
      RC00011
    1.8.1.8
      RC00013
    1.8.1.9
      RC00011
      RC00013
      RC02518
      RC02873
    1.8.1.10
      RC00011
    1.8.1.11
      RC00013
    1.8.1.12
      RC01003
    1.8.1.13
      RC00011
    1.8.1.14
      RC00011
    1.8.1.15
      RC00011
    1.8.1.16
      RC00011
    1.8.1.17
      RC02554
    1.8.1.18
      RC00227
    1.8.1.20
      RC00011
    1.8.1.22
      RC01760
    1.8.1.-
      RC00580
  1.8.2 With a cytochrome as acceptor
    1.8.2.1
      RC00168
    1.8.2.4
      RC02555
    1.8.2.5
      RC02813
    1.8.2.6
      RC03511
  1.8.3 With oxygen as acceptor
    1.8.3.1
      RC00168
    1.8.3.2
      RC00946
    1.8.3.3
      RC00011
    1.8.3.4
      RC01534
    1.8.3.5
      RC00069
      RC02012
    1.8.3.6
      RC00069
      RC02012
    1.8.3.7
      RC03506
  1.8.4 With a disulfide as acceptor
    1.8.4.1
      RC00011
    1.8.4.2
      RC00011
      RC00013
    1.8.4.3
      RC00011
      RC02859
      RC02863
    1.8.4.4
      RC00011
    1.8.4.7
      RC00011
    1.8.4.8
      RC00007
      RC02862
    1.8.4.9
      RC00007
    1.8.4.10
      RC00007
    1.8.4.11
      RC00639
    1.8.4.12
      RC00639
    1.8.4.13
      RC00639
    1.8.4.14
      RC00639
    1.8.4.17
      RC02313
  1.8.5 With a quinone or similar compound as acceptor
    1.8.5.1
      RC00011
      RC00092
    1.8.5.3
      RC02555
    1.8.5.4
      RC03155
    1.8.5.5
      RC02813
      RC02823
    1.8.5.6
      RC00168
    1.8.5.7
      RC03483
    1.8.5.8
      RC02313
  1.8.7 With an iron-sulfur protein as acceptor
    1.8.7.1
      RC00065
    1.8.7.3
      RC00011
  1.8.98 With other, known, physiological acceptors
    1.8.98.1
      RC00011
    1.8.98.3
      RC00065
    1.8.98.4
      RC00011
    1.8.98.5
      RC00011
    1.8.98.6
      RC00011
    1.8.98.8
      RC00013
  1.8.99 With unknown physiological acceptors
    1.8.99.2
      RC00007
      RC01239
      RC02862
  1.8.- Acting on a sulfur group of donors
    1.8.-.-
      RC00168
1.9 Acting on a heme group of donors
  1.9.6 With a nitrogenous group as acceptor
    1.9.6.1
      RC02812
1.10 Acting on diphenols and related substances as donors
  1.10.1 With NAD+ or NADP+ as acceptor
    1.10.1.1
      RC01061
  1.10.3 With oxygen as acceptor
    1.10.3.1
      RC00046
      RC00180
      RC00993
      RC02318
    1.10.3.3
      RC00092
    1.10.3.4
      RC00767
      RC02319
      RC02320
      RC02321
      RC03123
    1.10.3.5
      RC02320
    1.10.3.6
      RC00988
    1.10.3.9
      RC01002
    1.10.3.11
      RC00061
    1.10.3.15
      RC00767
      RC02645
    1.10.3.16
      RC03450
      RC03451
    1.10.3.-
      RC00180
1.11 Acting on a peroxide as acceptor
  1.11.1 Peroxidases
    1.11.1.1
      RC00001
    1.11.1.3
      RC00584
    1.11.1.6
      RC00034
      RC00767
      RC02141
      RC02755
    1.11.1.7
      RC00034
    1.11.1.8
      RC00783
      RC00878
      RC00949
      RC01037
      RC02138
    1.11.1.9
      RC00011
    1.11.1.10
      RC02324
    1.11.1.11
      RC00092
    1.11.1.12
      RC00011
      RC00982
    1.11.1.14
      RC00596
      RC02122
      RC03192
    1.11.1.16
      RC00596
      RC03192
    1.11.1.17
      RC00011
    1.11.1.18
      RC02324
    1.11.1.20
      RC00671
    1.11.1.21
      RC00034
      RC00213
      RC00767
      RC02141
      RC02755
    1.11.1.23
      RC01298
    1.11.1.24
      RC00013
    1.11.1.26
      RC00001
    1.11.1.27
      RC00011
    1.11.1.28
      RC00583
    1.11.1.-
      RC01003
      RC01872
  1.11.2 Peroxygenases
    1.11.2.1
      RC02362
    1.11.2.3
      RC01711
    1.11.2.5
      RC00046
    1.11.2.6
      RC00046
    1.11.2.8
      RC00490
1.12
  1.12.2
    1.12.2.-
      RC02502
  1.12.5 With a quinone or similar compound as acceptor
    1.12.5.1
      RC00819
  1.12.98 With other, known, physiological acceptors
    1.12.98.1
      RC02628
    1.12.98.2
      RC00202
    1.12.98.3
      RC02502
  1.12.99 With unknown physiological acceptors
    1.12.99.6
      RC00250
1.13 Acting on single donors with incorporation of molecular oxygen (oxygenases)
  1.13.11 With incorporation of two atoms of oxygen
    1.13.11.1
      RC00388
      RC00535
      RC01366
    1.13.11.2
      RC00387
      RC00643
      RC01075
      RC01364
      RC01914
    1.13.11.3
      RC00388
      RC00953
    1.13.11.4
      RC00764
    1.13.11.5
      RC00737
    1.13.11.6
      RC00387
    1.13.11.8
      RC00233
      RC00387
      RC00535
      RC01369
      RC02567
      RC02694
    1.13.11.9
      RC02430
    1.13.11.10
      RC00892
    1.13.11.11
      RC00356
    1.13.11.12
      RC00561
    1.13.11.14
      RC00387
    1.13.11.15
      RC00643
    1.13.11.16
      RC01140
      RC01364
    1.13.11.17
      RC00699
    1.13.11.18
      RC00065
      RC02313
      RC03147
      RC03510
    1.13.11.19
      RC00404
    1.13.11.20
      RC00404
    1.13.11.22
      RC00388
    1.13.11.23
      RC00413
    1.13.11.24
      RC00656
    1.13.11.25
      RC01610
    1.13.11.26
      RC00356
    1.13.11.27
      RC00505
      RC00738
    1.13.11.28
      RC00535
    1.13.11.29
      RC00259
      RC00387
    1.13.11.30
      RC00260
      RC00643
    1.13.11.31
      RC00561
    1.13.11.33
      RC00561
    1.13.11.34
      RC00561
      RC00839
      RC02139
    1.13.11.35
      RC00889
    1.13.11.36
      RC02505
    1.13.11.37
      RC00388
      RC01016
    1.13.11.38
      RC00937
    1.13.11.39
      RC00387
      RC01306
    1.13.11.40
      RC00561
    1.13.11.41
      RC00415
      RC01565
    1.13.11.43
      RC00924
    1.13.11.45
      RC01456
    1.13.11.46
      RC01471
    1.13.11.47
      RC01238
      RC01457
    1.13.11.48
      RC01285
      RC01458
    1.13.11.50
      RC01318
      RC01841
    1.13.11.51
      RC00912
      RC01690
    1.13.11.52
      RC00356
    1.13.11.53
      RC02018
      RC02118
    1.13.11.54
      RC01866
      RC02118
    1.13.11.55
      RC00065
      RC00227
    1.13.11.56
      RC01081
    1.13.11.57
      RC00535
      RC02567
    1.13.11.58
      RC00561
    1.13.11.59
      RC00912
      RC01690
    1.13.11.60
      RC01716
    1.13.11.61
      RC00561
    1.13.11.62
      RC02662
    1.13.11.63
      RC00912
    1.13.11.64
      RC02096
      RC03050
      RC03051
    1.13.11.65
      RC00912
      RC03076
    1.13.11.66
      RC01307
    1.13.11.67
      RC01329
    1.13.11.68
      RC01329
      RC01330
    1.13.11.69
      RC03187
      RC03188
    1.13.11.70
      RC01329
      RC01330
    1.13.11.71
      RC01329
      RC01330
    1.13.11.72
      RC03073
      RC03074
    1.13.11.73
      RC03075
    1.13.11.74
      RC00387
    1.13.11.75
      RC00912
    1.13.11.76
      RC00643
    1.13.11.77
      RC02662
    1.13.11.78
      RC03261
    1.13.11.79
      RC00435
      RC02413
    1.13.11.80
      RC00004
      RC01655
    1.13.11.81
      RC00721
      RC03333
      RC03334
    1.13.11.82
      RC01329
      RC01330
    1.13.11.83
      RC01471
    1.13.11.84
      RC01690
      RC02574
      RC02575
    1.13.11.86
      RC02096
    1.13.11.88
      RC00924
    1.13.11.89
      RC03544
    1.13.11.-
      RC00091
      RC00233
      RC00356
      RC00387
      RC00388
      RC00535
      RC00561
      RC00643
      RC01075
      RC01140
      RC01306
      RC01308
      RC01310
      RC01366
      RC01367
      RC01368
      RC01369
      RC01443
      RC02092
      RC02096
      RC02455
      RC02494
      RC02673
      RC02693
      RC02694
      RC03090
      RC03613
  1.13.12 With incorporation of one atom of oxygen (internal monooxygenases or internal mixed-function oxidases)
    1.13.12.1
      RC00213
    1.13.12.2
      RC00213
    1.13.12.3
      RC00213
    1.13.12.4
      RC01312
    1.13.12.5
      RC00857
    1.13.12.6
      RC01063
    1.13.12.7
      RC01054
    1.13.12.8
      RC00857
    1.13.12.9
      RC00213
    1.13.12.13
      RC00857
    1.13.12.15
      RC00006
    1.13.12.16
      RC02541
      RC02759
    1.13.12.17
      RC02569
    1.13.12.18
      RC02570
    1.13.12.19
      RC02650
    1.13.12.20
      RC01658
    1.13.12.21
      RC01658
    1.13.12.22
      RC01658
    1.13.12.23
      RC01679
    1.13.12.25
      RC01000
    1.13.12.-
      RC00198
      RC01658
      RC01797
      RC01827
      RC03014
      RC03361
  1.13.99 Miscellaneous
    1.13.99.1
      RC00465
    1.13.99.3
      RC00357
  1.13.- Acting on single donors with incorporation of molecular oxygen (oxygenases)
    1.13.-.-
      RC01081
      RC01306
      RC01443
      RC02934
      RC02938
1.14 Acting on paired donors, with incorporation or reduction of molecular oxygen
  1.14.11 With 2-oxoglutarate as one donor, and incorporation of one atom of oxygen into each donor
    1.14.11.1
      RC00709
    1.14.11.2
      RC00478
    1.14.11.3
      RC00613
    1.14.11.4
      RC00709
    1.14.11.6
      RC00075
      RC00116
      RC00269
      RC02260
    1.14.11.7
      RC00661
    1.14.11.8
      RC00773
    1.14.11.9
      RC00230
    1.14.11.10
      RC00063
      RC00729
    1.14.11.11
      RC00661
    1.14.11.12
      RC00257
      RC00893
      RC01596
      RC01896
    1.14.11.13
      RC00478
      RC00661
      RC01604
      RC01623
    1.14.11.15
      RC01218
    1.14.11.16
      RC01068
    1.14.11.17
      RC01331
    1.14.11.18
      RC01897
    1.14.11.20
      RC01480
    1.14.11.21
      RC00773
      RC01390
      RC01391
    1.14.11.24
      RC00773
    1.14.11.25
      RC00661
    1.14.11.26
      RC00724
    1.14.11.27
      RC00060
      RC00181
      RC00185
      RC00557
      RC03038
    1.14.11.28
      RC00661
    1.14.11.31
      RC01885
      RC01994
      RC02542
    1.14.11.32
      RC00392
      RC01533
    1.14.11.35
      RC00661
    1.14.11.36
      RC03059
      RC03060
      RC03061
    1.14.11.37
      RC00781
    1.14.11.38
      RC03169
    1.14.11.39
      RC01897
    1.14.11.40
      RC03172
    1.14.11.41
      RC00773
    1.14.11.42
      RC00773
    1.14.11.43
      RC03192
      RC03193
    1.14.11.44
      RC03192
      RC03193
    1.14.11.45
      RC03258
    1.14.11.46
      RC01107
    1.14.11.48
      RC00143
    1.14.11.49
      RC03338
    1.14.11.51
      RC00335
    1.14.11.52
      RC00613
    1.14.11.55
      RC00661
    1.14.11.56
      RC00478
    1.14.11.57
      RC00478
    1.14.11.59
      RC00490
    1.14.11.60
      RC00236
    1.14.11.61
      RC00046
    1.14.11.62
      RC00046
    1.14.11.63
      RC00773
    1.14.11.64
      RC02643
    1.14.11.65
      RC00060
      RC00181
      RC00185
      RC00557
      RC03038
    1.14.11.66
      RC00181
      RC00185
      RC00496
      RC03040
    1.14.11.67
      RC00060
      RC00181
      RC00185
      RC00496
      RC00557
      RC01974
    1.14.11.68
      RC00181
      RC00185
      RC00496
      RC03040
    1.14.11.69
      RC00181
      RC00185
      RC00496
      RC03040
    1.14.11.70
      RC03550
    1.14.11.71
      RC03551
    1.14.11.80
      RC00269
    1.14.11.83
      RC01371
      RC01372
    1.14.11.84
      RC03604
    1.14.11.-
      RC00661
      RC01591
      RC01597
      RC03541
      RC03549
      RC03566
      RC03603
  1.14.12 With NADH or NADPH as one donor, and incorporation of two atoms of oxygen into the other donor
    1.14.12.1
      RC00192
    1.14.12.3
      RC00951
    1.14.12.7
      RC00951
    1.14.12.8
      RC00570
    1.14.12.9
      RC00901
    1.14.12.10
      RC00270
      RC01378
      RC01450
      RC01910
    1.14.12.11
      RC00098
      RC03011
      RC03012
      RC03013
    1.14.12.12
      RC00091
      RC00098
      RC00157
      RC00274
      RC00275
      RC01376
      RC01377
    1.14.12.13
      RC00427
    1.14.12.14
      RC00412
      RC00570
    1.14.12.15
      RC00270
    1.14.12.16
      RC00091
    1.14.12.18
      RC00098
    1.14.12.19
      RC00098
    1.14.12.22
      RC01370
    1.14.12.23
      RC01801
    1.14.12.24
      RC01801
    1.14.12.25
      RC00267
    1.14.12.26
      RC00098
      RC00267
    1.14.12.-
      RC00091
      RC00098
      RC00267
      RC00270
      RC00274
      RC00276
      RC00277
      RC00278
      RC00951
      RC01316
      RC01378
      RC01379
      RC01450
      RC02009
      RC02045
      RC02453
      RC02456
  1.14.13 With NADH or NADPH as one donor, and incorporation of one atom of oxygen into the other donor
    1.14.13.1
      RC00389
    1.14.13.2
      RC00046
    1.14.13.4
      RC00046
    1.14.13.5
      RC01065
    1.14.13.6
      RC00236
    1.14.13.7
      RC00046
      RC00236
    1.14.13.8
      RC00907
      RC01174
      RC02233
    1.14.13.9
      RC00046
    1.14.13.10
      RC00046
    1.14.13.14
      RC00046
    1.14.13.16
      RC00662
    1.14.13.18
      RC00193
    1.14.13.19
      RC00236
    1.14.13.20
      RC00046
    1.14.13.22
      RC00662
      RC01550
    1.14.13.23
      RC00046
    1.14.13.24
      RC00046
    1.14.13.25
      RC00173
      RC00789
      RC01693
      RC01732
    1.14.13.27
      RC00115
    1.14.13.29
      RC00046
    1.14.13.31
      RC00180
      RC00393
    1.14.13.32
      RC00984
    1.14.13.33
      RC00046
    1.14.13.34
      RC00797
    1.14.13.35
      RC00412
    1.14.13.38
      RC01062
    1.14.13.39
      RC00177
      RC00330
      RC01044
      RC02757
    1.14.13.40
      RC00244
    1.14.13.44
      RC00046
    1.14.13.46
      RC00659
    1.14.13.50
      RC00236
      RC01932
    1.14.13.51
      RC00827
    1.14.13.54
      RC00140
      RC00605
      RC00607
      RC00923
    1.14.13.58
      RC00490
    1.14.13.59
      RC00298
    1.14.13.61
      RC00046
    1.14.13.62
      RC00046
    1.14.13.63
      RC00046
    1.14.13.64
      RC00115
    1.14.13.66
      RC00898
    1.14.13.69
      RC01383
      RC01460
    1.14.13.81
      RC00741
      RC01491
      RC01492
      RC03042
    1.14.13.82
      RC00392
      RC01533
    1.14.13.83
      RC01979
    1.14.13.84
      RC01644
    1.14.13.92
      RC02071
    1.14.13.101
      RC01995
    1.14.13.105
      RC01503
      RC01504
      RC02383
      RC02520
      RC02521
    1.14.13.107
      RC01506
    1.14.13.111
      RC02556
    1.14.13.113
      RC02551
    1.14.13.114
      RC00115
    1.14.13.122
      RC00116
      RC00269
      RC00769
    1.14.13.127
      RC00236
    1.14.13.128
      RC01797
      RC01827
    1.14.13.130
      RC02573
    1.14.13.131
      RC02653
      RC02654
    1.14.13.135
      RC00389
    1.14.13.146
      RC00661
    1.14.13.148
      RC00058
    1.14.13.149
      RC02690
    1.14.13.153
      RC00723
    1.14.13.154
      RC01892
    1.14.13.160
      RC03033
    1.14.13.161
      RC01218
    1.14.13.163
      RC03005
      RC03006
    1.14.13.167
      RC02677
    1.14.13.168
      RC00866
    1.14.13.170
      RC01504
    1.14.13.171
      RC03066
    1.14.13.172
      RC00490
    1.14.13.178
      RC00334
      RC01797
    1.14.13.179
      RC00334
      RC01797
    1.14.13.180
      RC00236
    1.14.13.181
      RC00157
      RC00228
      RC01674
    1.14.13.182
      RC00236
    1.14.13.187
      RC03229
      RC03230
      RC03231
    1.14.13.189
      RC00490
    1.14.13.195
      RC00298
    1.14.13.196
      RC00298
    1.14.13.200
      RC02681
    1.14.13.208
      RC01739
    1.14.13.209
      RC00490
    1.14.13.210
      RC03020
    1.14.13.211
      RC03585
    1.14.13.212
      RC03373
    1.14.13.215
      RC03375
    1.14.13.216
      RC03376
    1.14.13.217
      RC00490
    1.14.13.218
      RC00389
    1.14.13.219
      RC00046
    1.14.13.220
      RC00046
    1.14.13.222
      RC03422
      RC03423
      RC03424
    1.14.13.223
      RC00046
    1.14.13.224
      RC03365
    1.14.13.225
      RC00639
    1.14.13.226
      RC03250
    1.14.13.227
      RC03249
    1.14.13.228
      RC00797
    1.14.13.229
      RC01693
    1.14.13.230
      RC00797
    1.14.13.231
      RC03438
    1.14.13.232
      RC00236
      RC02460
    1.14.13.233
      RC01388
      RC02460
    1.14.13.234
      RC02085
    1.14.13.235
      RC03365
    1.14.13.236
      RC00490
    1.14.13.237
      RC03500
    1.14.13.238
      RC00556
    1.14.13.239
      RC03505
    1.14.13.240
      RC00046
    1.14.13.241
      RC01178
    1.14.13.242
      RC00229
    1.14.13.243
      RC00046
    1.14.13.244
      RC00046
      RC00490
    1.14.13.245
      RC02554
      RC02555
    1.14.13.246
      RC00257
      RC00893
      RC01563
      RC01952
    1.14.13.247
      RC02349
    1.14.13.251
      RC00496
    1.14.13.253
      RC01254
    1.14.13.-
      RC00046
      RC00201
      RC00206
      RC00257
      RC00269
      RC00275
      RC00298
      RC00365
      RC00389
      RC00478
      RC00490
      RC00520
      RC00524
      RC00723
      RC00724
      RC00773
      RC00893
      RC00969
      RC01048
      RC01218
      RC01247
      RC01333
      RC01371
      RC01372
      RC01444
      RC01445
      RC01509
      RC01693
      RC01732
      RC01845
      RC02100
      RC02295
      RC02343
      RC02393
      RC02490
      RC02670
      RC03121
      RC03133
      RC03138
      RC03142
      RC03143
      RC03144
      RC03228
      RC03239
      RC03242
      RC03248
      RC03293
      RC03294
      RC03295
      RC03524
  1.14.14 With reduced flavin or flavoprotein as one donor, and incorporation of one atom of oxygen into the other donor
    1.14.14.1
      RC00046
      RC00060
      RC00181
      RC00225
      RC00277
      RC00334
      RC00392
      RC00490
      RC00661
      RC00704
      RC00723
      RC00724
      RC01184
      RC01198
      RC01311
      RC01349
      RC01444
      RC01445
      RC01533
      RC01624
      RC01710
      RC01711
      RC01712
      RC01723
      RC01725
      RC01727
      RC01732
      RC01733
      RC01797
      RC01827
      RC02017
      RC02225
      RC02228
      RC02229
      RC02230
      RC02233
      RC02299
      RC02362
      RC02524
      RC02525
      RC02526
      RC02530
      RC02531
    1.14.14.3
      RC00080
    1.14.14.5
      RC01779
      RC02556
    1.14.14.8
      RC00046
    1.14.14.9
      RC00046
    1.14.14.10
      RC01349
      RC02660
    1.14.14.11
      RC03238
    1.14.14.12
      RC00236
    1.14.14.13
      RC02402
    1.14.14.14
      RC00257
      RC00893
      RC02649
      RC03183
      RC03184
    1.14.14.15
      RC00046
    1.14.14.16
      RC00157
    1.14.14.17
      RC00201
    1.14.14.18
      RC01270
    1.14.14.19
      RC00660
      RC01222
    1.14.14.20
      RC00046
    1.14.14.21
      RC03378
      RC03379
      RC03380
    1.14.14.22
      RC03381
      RC03554
      RC03556
    1.14.14.23
      RC00524
    1.14.14.24
      RC00963
    1.14.14.25
      RC00773
    1.14.14.26
      RC00524
    1.14.14.27
      RC00046
    1.14.14.29
      RC00524
    1.14.14.30
      RC00298
    1.14.14.31
      RC01712
    1.14.14.32
      RC00607
      RC00923
    1.14.14.33
      RC01349
      RC03441
    1.14.14.34
      RC02556
    1.14.14.35
      RC02556
      RC03080
      RC03442
    1.14.14.36
      RC00365
      RC01918
      RC02295
    1.14.14.37
      RC01076
      RC01159
      RC02540
    1.14.14.38
      RC00365
      RC01918
      RC02339
      RC03009
    1.14.14.39
      RC00365
      RC01918
      RC02339
      RC03009
    1.14.14.40
      RC00365
      RC01918
      RC01936
      RC02295
    1.14.14.41
      RC03010
      RC03031
      RC03032
      RC03480
      RC03481
      RC03495
    1.14.14.42
      RC00365
      RC01918
      RC01936
      RC02295
    1.14.14.43
      RC02210
      RC02367
      RC02452
      RC03482
    1.14.14.44
      RC01076
      RC01159
      RC01713
      RC02540
    1.14.14.45
      RC01705
      RC02210
      RC02367
      RC02452
      RC03482
    1.14.14.47
      RC00177
      RC00330
      RC01044
    1.14.14.48
      RC00797
    1.14.14.49
      RC00080
      RC00087
      RC00651
    1.14.14.51
      RC00723
    1.14.14.52
      RC00724
    1.14.14.53
      RC00723
    1.14.14.54
      RC00046
    1.14.14.55
      RC01459
    1.14.14.56
      RC01218
    1.14.14.57
      RC00613
      RC00661
    1.14.14.58
      RC03196
    1.14.14.59
      RC03196
    1.14.14.60
      RC00236
    1.14.14.61
      RC01952
    1.14.14.62
      RC00478
    1.14.14.63
      RC01218
    1.14.14.64
      RC00661
    1.14.14.65
      RC03512
    1.14.14.67
      RC00257
    1.14.14.68
      RC01218
    1.14.14.69
      RC00144
      RC00154
      RC00478
      RC01993
      RC03493
      RC03513
    1.14.14.70
      RC01218
    1.14.14.71
      RC00127
      RC01218
      RC03494
    1.14.14.72
      RC00724
    1.14.14.73
      RC00984
      RC03517
    1.14.14.74
      RC00797
    1.14.14.75
      RC00490
    1.14.14.76
      RC00478
      RC01993
    1.14.14.77
      RC02540
    1.14.14.78
      RC01216
    1.14.14.79
      RC00797
    1.14.14.80
      RC00797
      RC01710
    1.14.14.81
      RC00046
      RC00490
    1.14.14.82
      RC00046
    1.14.14.83
      RC01137
    1.14.14.84
      RC01137
      RC02561
      RC02626
    1.14.14.85
      RC00661
    1.14.14.86
      RC00257
      RC00893
      RC01563
      RC01952
    1.14.14.87
      RC01837
    1.14.14.88
      RC00046
    1.14.14.89
      RC00046
    1.14.14.90
      RC00046
    1.14.14.91
      RC00490
    1.14.14.92
      RC00490
    1.14.14.93
      RC01585
    1.14.14.94
      RC00797
    1.14.14.95
      RC00254
      RC01137
      RC02089
      RC02561
      RC02562
    1.14.14.96
      RC00046
    1.14.14.97
      RC01007
    1.14.14.98
      RC01203
    1.14.14.99
      RC00524
    1.14.14.100
      RC00046
    1.14.14.101
      RC00046
    1.14.14.102
      RC00046
    1.14.14.103
      RC00490
    1.14.14.104
      RC01592
    1.14.14.105
      RC00723
    1.14.14.106
      RC00723
    1.14.14.107
      RC00613
      RC01218
      RC01453
      RC01622
      RC03041
    1.14.14.108
      RC01079
    1.14.14.109
      RC02044
    1.14.14.110
      RC02076
    1.14.14.111
      RC00257
      RC00893
      RC01563
      RC01952
    1.14.14.112
      RC00524
    1.14.14.113
      RC02731
    1.14.14.114
      RC00254
      RC01137
      RC02089
      RC02561
    1.14.14.115
      RC00257
      RC00893
      RC01563
      RC01952
    1.14.14.116
      RC01710
    1.14.14.117
      RC03113
    1.14.14.118
      RC00490
    1.14.14.119
      RC03173
    1.14.14.120
      RC00661
    1.14.14.121
      RC00661
    1.14.14.122
      RC03138
    1.14.14.123
      RC00723
    1.14.14.124
      RC03280
      RC03281
      RC03282
    1.14.14.125
      RC00661
    1.14.14.126
      RC00257
      RC00893
      RC01563
      RC01952
    1.14.14.127
      RC00201
    1.14.14.128
      RC00201
    1.14.14.129
      RC00797
    1.14.14.130
      RC00709
    1.14.14.131
      RC00046
    1.14.14.132
      RC01552
    1.14.14.133
      RC01218
    1.14.14.134
      RC00257
    1.14.14.135
      RC01884
      RC02070
    1.14.14.136
      RC00490
    1.14.14.137
      RC00257
    1.14.14.138
      RC00661
    1.14.14.139
      RC01218
    1.14.14.141
      RC02250
    1.14.14.142
      RC00046
    1.14.14.143
      RC02978
    1.14.14.144
      RC00257
    1.14.14.145
      RC00893
      RC01563
      RC03082
      RC03083
    1.14.14.146
      RC01137
    1.14.14.147
      RC02078
    1.14.14.148
      RC02160
      RC02250
    1.14.14.149
      RC02571
    1.14.14.150
      RC00524
      RC02572
    1.14.14.151
      RC01963
      RC02077
      RC03044
    1.14.14.152
      RC00206
      RC00524
      RC02664
    1.14.14.153
      RC01834
    1.14.14.154
      RC00257
      RC00893
      RC01442
    1.14.14.155
      RC01079
    1.14.14.156
      RC00365
      RC01918
      RC01936
      RC02295
    1.14.14.157
      RC02043
    1.14.14.158
      RC01963
    1.14.14.159
      RC00723
    1.14.14.160
      RC00724
      RC01033
      RC01500
      RC03534
    1.14.14.161
      RC00724
      RC03534
    1.14.14.162
      RC01880
      RC03523
    1.14.14.163
      RC01552
    1.14.14.164
      RC00236
    1.14.14.165
      RC00046
    1.14.14.166
      RC00236
    1.14.14.167
      RC03497
    1.14.14.168
      RC00661
    1.14.14.169
      RC00524
      RC02572
    1.14.14.170
      RC00661
    1.14.14.171
      RC01218
    1.14.14.173
      RC03352
      RC03586
    1.14.14.174
      RC01137
    1.14.14.176
      RC01508
    1.14.14.178
      RC00773
    1.14.14.179
      RC00154
      RC00661
      RC02079
    1.14.14.180
      RC01504
    1.14.14.181
      RC03604
    1.14.14.182
      RC01218
    1.14.14.185
      RC01218
    1.14.14.186
      RC00490
    1.14.14.188
      RC03588
    1.14.14.189
      RC00490
    1.14.14.190
      RC00046
    1.14.14.193
      RC02296
    1.14.14.197
      RC00661
    1.14.14.-
      RC00046
      RC00060
      RC00063
      RC00181
      RC00190
      RC00225
      RC00236
      RC00257
      RC00269
      RC00277
      RC00392
      RC00490
      RC00521
      RC00661
      RC00704
      RC00723
      RC00724
      RC00773
      RC00797
      RC01198
      RC01203
      RC01216
      RC01349
      RC01444
      RC01445
      RC01624
      RC01641
      RC01675
      RC01695
      RC01710
      RC01711
      RC01727
      RC01732
      RC01733
      RC01738
      RC01739
      RC01740
      RC01749
      RC01750
      RC01753
      RC02017
      RC02136
      RC02225
      RC02226
      RC02228
      RC02229
      RC02230
      RC02232
      RC02234
      RC02235
      RC02238
      RC02239
      RC02241
      RC02246
      RC02266
      RC02267
      RC02274
      RC02281
      RC02297
      RC02298
      RC02299
      RC02526
      RC02530
      RC02531
      RC03350
      RC03351
      RC03360
      RC03542
      RC03546
      RC03547
      RC03548
      RC03561
  1.14.15 With reduced iron-sulfur protein as one donor, and incorporation of one atom of oxygen into the other donor
    1.14.15.1
      RC00661
    1.14.15.3
      RC00478
      RC00797
    1.14.15.4
      RC00257
      RC00661
      RC00893
      RC02388
    1.14.15.5
      RC00257
      RC00893
    1.14.15.6
      RC00521
      RC00706
      RC00773
      RC00774
      RC00775
      RC01029
      RC01030
      RC01193
      RC01223
      RC01543
    1.14.15.7
      RC00087
      RC01461
    1.14.15.8
      RC00661
    1.14.15.9
      RC02084
    1.14.15.10
      RC01218
    1.14.15.11
      RC01993
    1.14.15.13
      RC03114
    1.14.15.15
      RC00099
      RC00242
      RC01216
      RC03368
    1.14.15.16
      RC01223
    1.14.15.17
      RC03394
      RC03395
      RC03396
    1.14.15.18
      RC00723
    1.14.15.19
      RC01218
    1.14.15.20
      RC01270
    1.14.15.21
      RC01624
      RC03037
    1.14.15.22
      RC00723
      RC00963
    1.14.15.23
      RC03489
    1.14.15.24
      RC00478
      RC00704
      RC02629
    1.14.15.25
      RC00269
    1.14.15.26
      RC00269
    1.14.15.28
      RC00099
      RC00242
      RC01216
      RC03368
    1.14.15.29
      RC00099
      RC00242
      RC01216
      RC03368
    1.14.15.30
      RC02691
    1.14.15.31
      RC00490
    1.14.15.32
      RC00724
      RC01033
      RC02663
    1.14.15.33
      RC01525
      RC01526
      RC03213
    1.14.15.34
      RC03228
    1.14.15.35
      RC01315
    1.14.15.36
      RC00257
      RC00893
      RC01442
    1.14.15.37
      RC00741
      RC03535
    1.14.15.39
      RC00723
      RC00850
      RC01900
    1.14.15.40
      RC00478
    1.14.15.42
      RC02112
    1.14.15.43
      RC03299
    1.14.15.44
      RC00773
    1.14.15.45
      RC00046
    1.14.15.46
      RC00490
    1.14.15.-
      RC00121
      RC00269
      RC00444
      RC00490
      RC01425
      RC01426
      RC03446
  1.14.16 With reduced pteridine as one donor, and incorporation of one atom of oxygen into the other donor
    1.14.16.1
      RC00490
    1.14.16.2
      RC00046
    1.14.16.4
      RC00490
    1.14.16.6
      RC00490
    1.14.16.7
      RC00490
    1.14.16.-
      RC00046
  1.14.17 With reduced ascorbate as one donor, and incorporation of one atom of oxygen into the other donor
    1.14.17.1
      RC00741
    1.14.17.3
      RC01026
    1.14.17.4
      RC01868
  1.14.18 With another compound as one donor, and incorporation of one atom of oxygen into the other donor
    1.14.18.1
      RC00046
      RC00150
      RC00180
    1.14.18.2
      RC00157
    1.14.18.3
      RC00173
    1.14.18.4
      RC00709
    1.14.18.5
      RC00773
    1.14.18.9
      RC00257
      RC00893
      RC01563
      RC01867
      RC01952
      RC03537
    1.14.18.10
      RC00257
      RC00893
      RC01563
      RC01952
    1.14.18.11
      RC00450
      RC01453
      RC03228
      RC03537
    1.14.18.-
      RC00046
      RC00180
  1.14.19 With oxidation of a pair of donors resulting in the reduction of O2 to two molecules of water
    1.14.19.1
      RC00917
    1.14.19.2
      RC00917
    1.14.19.3
      RC00917
    1.14.19.6
      RC00917
    1.14.19.8
      RC03132
    1.14.19.9
      RC00949
    1.14.19.10
      RC00917
    1.14.19.11
      RC00917
    1.14.19.12
      RC00917
    1.14.19.13
      RC02235
    1.14.19.15
      RC03320
    1.14.19.17
      RC00824
    1.14.19.18
      RC00917
    1.14.19.19
      RC03321
    1.14.19.20
      RC00904
    1.14.19.21
      RC00138
    1.14.19.25
      RC00917
    1.14.19.26
      RC00917
    1.14.19.29
      RC00917
    1.14.19.32
      RC03322
    1.14.19.37
      RC00917
    1.14.19.39
      RC01462
    1.14.19.41
      RC01886
      RC01970
    1.14.19.44
      RC00917
    1.14.19.46
      RC00917
    1.14.19.47
      RC00917
    1.14.19.48
      RC03448
    1.14.19.49
      RC00949
    1.14.19.50
      RC03449
    1.14.19.51
      RC02286
    1.14.19.53
      RC00248
    1.14.19.54
      RC01200
    1.14.19.55
      RC00949
    1.14.19.56
      RC00949
    1.14.19.57
      RC00949
      RC01363
    1.14.19.58
      RC01637
    1.14.19.59
      RC01637
    1.14.19.60
      RC00949
    1.14.19.62
      RC00954
    1.14.19.63
      RC00925
    1.14.19.64
      RC00925
    1.14.19.65
      RC00925
    1.14.19.66
      RC00878
      RC01199
    1.14.19.67
      RC02285
    1.14.19.68
      RC00925
    1.14.19.69
      RC02378
      RC02379
    1.14.19.70
      RC03125
    1.14.19.71
      RC03175
    1.14.19.72
      RC00925
    1.14.19.73
      RC00925
    1.14.19.74
      RC00925
    1.14.19.75
      RC00917
    1.14.19.76
      RC00717
    1.14.19.79
      RC00144
      RC00146
    1.14.19.80
      RC03593
    1.14.19.81
      RC01905
    1.14.19.-
      RC00201
      RC00917
      RC00949
      RC02283
      RC03431
  1.14.20 With 2-oxoglutarate as one donor, and the other dehydrogenated
    1.14.20.1
      RC01322
    1.14.20.3
      RC03174
    1.14.20.4
      RC00235
      RC01114
    1.14.20.5
      RC00717
    1.14.20.6
      RC00657
    1.14.20.7
      RC00225
      RC02652
      RC03047
    1.14.20.8
      RC03387
    1.14.20.13
      RC00989
    1.14.20.14
      RC03522
    1.14.20.15
      RC03565
    1.14.20.16
      RC00127
    1.14.20.-
      RC01525
      RC03267
      RC03268
      RC03269
      RC03540
  1.14.21
    1.14.21.-
      RC02285
      RC03240
  1.14.99 Miscellaneous
    1.14.99.1
      RC00559
      RC00562
      RC00982
    1.14.99.2
      RC00091
    1.14.99.4
      RC00140
    1.14.99.11
      RC00277
    1.14.99.12
      RC00605
    1.14.99.15
      RC00392
      RC01533
    1.14.99.20
      RC01562
    1.14.99.21
      RC01023
      RC02473
    1.14.99.22
      RC00706
    1.14.99.23
      RC00236
    1.14.99.24
      RC01147
    1.14.99.26
      RC00490
    1.14.99.29
      RC00709
    1.14.99.35
      RC02016
    1.14.99.38
      RC00963
    1.14.99.39
      RC02797
      RC03014
    1.14.99.44
      RC02626
      RC02638
    1.14.99.46
      RC02732
      RC02733
      RC03554
      RC03556
      RC03557
      RC03558
    1.14.99.47
      RC00046
    1.14.99.48
      RC03185
    1.14.99.50
      RC03323
      RC03324
    1.14.99.52
      RC03324
      RC03325
    1.14.99.59
      RC00046
    1.14.99.60
      RC00236
      RC01254
    1.14.99.61
      RC00661
    1.14.99.62
      RC03228
    1.14.99.63
      RC01900
    1.14.99.64
      RC01991
    1.14.99.66
      RC00060
      RC00181
      RC03038
    1.14.99.-
      RC00075
      RC00115
      RC00267
      RC01919
      RC01920
      RC01958
      RC02080
      RC03538
  1.14.- Acting on paired donors, with incorporation or reduction of molecular oxygen
    1.14.-.-
      RC00046
      RC00144
      RC00236
      RC00478
      RC00490
      RC00661
      RC00704
      RC00709
      RC00724
      RC00797
      RC00963
      RC01216
      RC01311
      RC01314
      RC01316
      RC01444
      RC01445
      RC01508
      RC01527
      RC01692
      RC01693
      RC01696
      RC01705
      RC01733
      RC01809
      RC02068
      RC02078
      RC02089
      RC02210
      RC02344
      RC02453
      RC02646
      RC02648
      RC03235
1.16 Oxidizing metal ions
  1.16.1 With NAD+ or NADP+ as acceptor
    1.16.1.6
      RC00828
    1.16.1.8
      RC00003
      RC01144
  1.16.3 With oxygen as acceptor
    1.16.3.1
      RC02758
  1.16.8
    1.16.8.-
      RC01010
1.17 Acting on CH or CH2 groups
  1.17.1 With NAD+ or NADP+ as acceptor
    1.17.1.1
      RC00230
    1.17.1.3
      RC01552
    1.17.1.4
      RC00143
      RC03569
    1.17.1.5
      RC00589
    1.17.1.8
      RC00478
    1.17.1.9
      RC02796
    1.17.1.10
      RC02796
    1.17.1.11
      RC02796
  1.17.2 With a cytochrome as acceptor
    1.17.2.1
      RC00589
    1.17.2.2
      RC02734
  1.17.3 With oxygen as acceptor
    1.17.3.1
      RC00787
    1.17.3.2
      RC00143
      RC00969
      RC02017
      RC02199
      RC03569
    1.17.3.3
      RC01860
    1.17.3.4
      RC01129
      RC01745
      RC03454
    1.17.3.5
      RC00921
  1.17.4 With a disulfide as acceptor
    1.17.4.1
      RC00613
      RC01003
    1.17.4.2
      RC00013
      RC00613
    1.17.4.4
      RC00970
      RC01562
    1.17.4.5
      RC01600
      RC01601
  1.17.5 With a quinone or similar compound as acceptor
    1.17.5.1
      RC01844
    1.17.5.2
      RC02017
  1.17.7 With an iron-sulfur protein as acceptor
    1.17.7.1
      RC01486
    1.17.7.2
      RC00269
    1.17.7.3
      RC01486
    1.17.7.4
      RC01137
      RC01487
  1.17.8 With a flavin as acceptor
    1.17.8.1
      RC01712
  1.17.9 With a copper protein as acceptor
    1.17.9.1
      RC00116
      RC00269
      RC00769
  1.17.98 With other, known, physiological acceptors
    1.17.98.2
      RC00269
      RC00769
      RC03289
    1.17.98.5
      RC02796
  1.17.99 With unknown physiological acceptors
    1.17.99.2
      RC00275
    1.17.99.3
      RC00773
      RC01942
    1.17.99.4
      RC00410
      RC02306
    1.17.99.8
      RC00724
    1.17.99.9
      RC00769
  1.17.- Acting on CH or CH2 groups
    1.17.-.-
      RC00275
1.18 Acting on iron-sulfur proteins as donors
  1.18.6 With dinitrogen as acceptor
    1.18.6.1
      RC00002
      RC01395
      RC02891
    1.18.6.2
      RC02891
1.19 Acting on reduced flavodoxin as donor
  1.19.6 With dinitrogen as acceptor
    1.19.6.1
      RC00002
      RC02891
1.20 Acting on phosphorus or arsenic in donors
  1.20.1 With NAD+ or NADP+ as acceptor
    1.20.1.2
      RC00002
  1.20.4 With disulfide as acceptor
    1.20.4.2
      RC01463
1.21 Catalysing the reaction X-H + Y-H = X-Y
  1.21.1 With NAD+ or NADP+ as acceptor
    1.21.1.1
      RC00949
      RC03039
    1.21.1.2
      RC00949
  1.21.3 With oxygen as acceptor
    1.21.3.1
      RC01229
    1.21.3.2
      RC00925
    1.21.3.3
      RC01006
    1.21.3.4
      RC02323
    1.21.3.5
      RC02323
    1.21.3.6
      RC02001
      RC02019
    1.21.3.8
      RC03067
    1.21.3.10
      RC03323
      RC03324
    1.21.3.11
      RC03591
  1.21.4 With a disulfide as acceptor
    1.21.4.1
      RC00790
    1.21.4.3
      RC00807
    1.21.4.4
      RC01842
    1.21.4.5
      RC01363
  1.21.98 With other, known, physiological acceptors
    1.21.98.1
      RC02329
    1.21.98.2
      RC02568
    1.21.98.3
      RC00741
      RC01491
      RC01492
      RC03042
  1.21.99 With unknown physiological acceptors
    1.21.99.1
      RC01070
    1.21.99.3
      RC00949
    1.21.99.4
      RC00949
    1.21.99.5
      RC00268
      RC01398
1.23 Reducing C-O-C group as acceptor
  1.23.1 With NADH or NADPH as donor
    1.23.1.1
      RC03087
    1.23.1.2
      RC03088
    1.23.1.3
      RC03087
    1.23.1.4
      RC03088
    1.23.1.-
      RC02042
  1.23.5 With a quinone or similar compound as acceptor
    1.23.5.1
      RC01624
      RC03037
1.97 Other oxidoreductases
  1.97.1 Sole sub-subclass for oxidoreductases that do not belong in the other subclasses
    1.97.1.1
      RC00956
    1.97.1.9
      RC02420
    1.97.1.13
      RC00071
      RC01779
    1.97.1.14
      RC00150
      RC02420
    1.97.1.15
      RC00046
      RC00236
      RC00490
    1.97.1.-
      RC00268
      RC00949
      RC01396
      RC01399
      RC01400
      RC02445
      RC02446
1.-
  1.-.-
    1.-.-.-
      RC00055
      RC00182
      RC00250
      RC01251
      RC01693
      RC03056
      RC03126

[2. Transferase reactions]
2.1 Transferring one-carbon groups
  2.1.1 Methyltransferases
    2.1.1.1
      RC00003
      RC00484
    2.1.1.2
      RC00003
      RC00614
    2.1.1.3
      RC00035
      RC00347
    2.1.1.4
      RC00003
      RC00392
    2.1.1.5
      RC00035
      RC00496
    2.1.1.6
      RC00003
      RC00392
    2.1.1.7
      RC00003
      RC00484
    2.1.1.8
      RC00003
      RC00655
    2.1.1.9
      RC00003
      RC01241
      RC03256
    2.1.1.10
      RC00003
      RC00035
      RC00347
    2.1.1.11
      RC00003
      RC00460
    2.1.1.12
      RC00003
      RC00347
      RC01212
    2.1.1.13
      RC00035
      RC00113
      RC01241
    2.1.1.14
      RC00035
      RC00113
